Candidate Homo sapiens genes, from OCR of the figure and alias matching: RFC1, SLCO1B1, GGH, FPGS, DHFR, MTHFR

Caption: Schematic overview of MTX transport, intracellular MTXPGn formation, and key steps in the MTX folate pathway. MTX enters cells via RFC1 and SLCO1B1 and is converted by FPGS into MTXPGn. MTXPGn can be deglutamated by GGH back to MTX, which may be exported by ABC transporters. MTXPGn inhibit DHFR, thereby perturbing downstream folate/one-carbon metabolism involving MTHFR. Polyglutamate chain length is indicated by n. Abbreviations: MTX: Methotrexate; MTXPGn: Methotrexate polyglutamates; RFC1: Reduced folate carrier 1; SLCO1B1: Solute carrier organic anion transporter 1B1; FPGS: Folylpolyglutamate synthase; GGH: Gamma-glutamyl hydrolase; ABC: ATP-binding cassette; DHFR: Dihydrofolate reductase; MTHFR: Methylenetetrahydrofolate reductase
Paper: MTX pathway gene variants, erythrocyte methotrexate polyglutamates, and treatment outcomes in rheumatoid arthritis. Peihong Wang, et al. Biomol Biomed. 2026 Mar 19;26(8). PMC13021033, F1
Pathway figure: MTX transport, intracellular MTXPGn formation, and key steps in the MTX folate pathway
